Cdk5 orchestrates distinct stages of neuronal migration
The Duality of Cdk5: A Master Regulator in Neurodevelopment and a Hijacked Oncogene in Cancer. Yoshiaki V. Nishimura, et al. Cells. 2025 Dec;14(23). PMC12691403, F3

Cdk5 orchestrates distinct stages of neuronal migration. Cdk5 phosphorylates key substrates to control the multi-step migration process. (i) In multipolar cells, phosphorylation of p27kip1 regulates the RhoA-Cofilin pathway to control actin dynamics. (ii) During the bipolar transition, the RapGEF2 pathway modulates N-cadherin function. (iii) In locomoting neurons, phosphorylation of Ndel1 and Dcx governs nuclear movement and microtubule stability, respectively

Automatic matches of the figure's words to Homo sapiens gene names (unchecked): DCX, NDEL1, CDK5, CDH2, RAPGEF2, RHOA
